MarR family transcriptional regulator, organic hydroperoxide resistance regulator
KEGG ortholog K23775
Symbol: ohrR

Functional classification
- KEGG Orthology (KO) > Brite Hierarchies > Protein families: genetic information processing > Transcription factors
- Transcription factors > Prokaryotic type > Helix-turn-helix > MarR family

Genes in model organisms
- Bacillus subtilis subsp. subtilis 168: ohrR
- Pseudomonas aeruginosa PAO1: ospR, ohrR

Cross-references
- COG: COG1846

References
- Fuangthong M et al. OhrR is a repressor of ohrA, a key organic hydroperoxide resistance determinant in Bacillus subtilis. J Bacteriol 183:4134-41 (2001) doi:10.1128/JB.183.14.4134-4141.2001
